Participants:
- D-proline [D-proline zwitterion]: CHEBI:57726; formula C5H9NO2, charge 0; SMILES O=C([O-])[C@H]1CCC[NH2+]1
- 2-oxoglutarate [2-oxoglutarate(2−)]: CHEBI:16810; formula C5H4O5, charge -2; SMILES O=C([O-])CCC(=O)C(=O)[O-]
- O2 [dioxygen]: CHEBI:15379; formula O2, charge 0; SMILES O=O
- cis-4-hydroxy-D-proline [cis-4-hydroxy-D-proline zwitterion]: CHEBI:57690; formula C5H9NO3, charge 0; SMILES O=C([O-])[C@H]1C[C@@H](O)C[NH2+]1
- succinate [succinate(2−)]: CHEBI:30031; formula C4H4O4, charge -2; SMILES O=C([O-])CCC(=O)[O-]
- CO2 [carbon dioxide]: CHEBI:16526; formula CO2, charge 0; SMILES O=C=O
Reaction SMILES (left to right): O=C([O-])[C@H]1CCC[NH2+]1.O=C([O-])CCC(=O)C(=O)[O-].O=O>>O=C([O-])[C@H]1C[C@@H](O)C[NH2+]1.O=C([O-])CCC(=O)[O-].O=C=O
Status: approved, chemically balanced.

Enzymes curated in Swiss-Prot (2 proteins, 2 organisms):
- Metarhizium majus (strain ARSEF 297): ppzD, 2-oxoglutarate-Fe(II) type oxidoreductase ppzD (A0A455ZMR3; physiological direction left-to-right; experimental; PMID:38578094)
- Metarhizium rileyi (Nomuraea rileyi): ppzD, 2-oxoglutarate-Fe(II) type oxidoreductase ppzD (A0A166YZY4; physiological direction left-to-right; by similarity)

Literature: PMID:38578094

These participants make up RHEA:82163: D-proline + 2-oxoglutarate + O2 = cis-4-hydroxy-D-proline + succinate + CO2
